iCBG21FR (BioModels MODEL2102050001): G cgb00061
Organism: Corynebacterium glutamicum ATCC 13032
13 reactions and 5 genes.

reaction | equation | compartment | EC | gene rule | PMID
FAS80_L: Fatty acid synthase  n C80   lumped reaction | 3 Malonyl-CoA + Acetyl-CoA + 6 NADPH + 8 H+ -> 3 CO2 + 4 CoA + 6 NADP+ + Octanoate (n-C8:0) + 2 H2O | cytosol | 2.3.1.85 | lcl_NC_006958_1_prot_WP_011015170_1_2374 | -
FAS100: Fatty acid synthase  n C100 | 2 NADPH + Malonyl-CoA + 3 H+ + Octanoate (n-C8:0) -> Decanoate (n-C10:0) + CO2 + CoA + 2 NADP+ + H2O | cytosol | 2.3.1.85 | lcl_NC_006958_1_prot_WP_011015170_1_2374 | -
FAS120: Fatty acid synthase  n C120 | Decanoate (n-C10:0) + Malonyl-CoA + 2 NADPH + 3 H+ -> CO2 + CoA + Dodecanoate (n-C12:0) + 2 NADP+ + H2O | cytosol | 2.3.1.85 | lcl_NC_006958_1_prot_WP_011015170_1_2374 | -
FAS140: Fatty acid synthase  n C140 | 2 NADPH + Malonyl-CoA + 3 H+ + Dodecanoate (n-C12:0) -> 2 NADP+ + CoA + CO2 + H2O + Tetradecanoate (n-C14:0) | cytosol | 2.3.1.85 | lcl_NC_006958_1_prot_WP_011015170_1_2374 | -
FACOAL140: Fatty acid  CoA ligase  tetradecanoate | ATP + Tetradecanoate (n-C14:0) + CoA -> Tetradecanoyl-CoA (n-C14:0CoA) + AMP + Diphosphate | cytosol | - | lcl_NC_006958_1_prot_WP_003855494_1_390 or lcl_NC_006958_1_prot_WP_011013532_1_281 | -
FAS160: Fatty acid synthase  n C160 | 3 H+ + 2 NADPH + Malonyl-CoA + Tetradecanoate (n-C14:0) -> CO2 + CoA + Hexadecanoate (n-C16:0) + 2 NADP+ + H2O | cytosol | 2.3.1.85 | lcl_NC_006958_1_prot_WP_011015170_1_2374 | -
FACOAL160: Fatty acid  CoA ligase  hexadecanoate | Hexadecanoate (n-C16:0) + ATP + CoA -> Palmitoyl-CoA (n-C16:0CoA) + AMP + Diphosphate | cytosol | 6.2.1.3 | lcl_NC_006958_1_prot_WP_003855494_1_390 or lcl_NC_006958_1_prot_WP_003859440_1_2180 or lcl_NC_006958_1_prot_WP_011013532_1_281 | -
FAS180: Fatty acid synthase  n C180 | 2 NADPH + Hexadecanoate (n-C16:0) + Malonyl-CoA + 3 H+ -> CO2 + CoA + Octadecanoate (n-C18:0) + H2O + 2 NADP+ | cytosol | 2.3.1.85 | lcl_NC_006958_1_prot_WP_011015170_1_2374 | -
FAS181: Fatty acid synthase  n C181 | 4 H+ + 3 NADPH + Hexadecanoate (n-C16:0) + Malonyl-CoA + O2 -> Octadecenoate (n-C18:1) + CO2 + CoA + 3 H2O + 3 NADP+ | cytosol | - | lcl_NC_006958_1_prot_WP_011015170_1_2374 | -
FACOAL181: Fatty acid  CoA ligase  octadecenoate | ATP + Octadecenoate (n-C18:1) + CoA -> Octadecenoyl-CoA (n-C18:1CoA) + AMP + Diphosphate | cytosol | - | lcl_NC_006958_1_prot_WP_003855494_1_390 or lcl_NC_006958_1_prot_WP_011013532_1_281 | -
FAS161: Fatty acid synthase  n C161 | Tetradecanoate (n-C14:0) + 3 NADPH + Malonyl-CoA + 4 H+ + O2 -> CO2 + Hexadecenoate (n-C16:1) + 3 H2O + CoA + 3 NADP+ | cytosol | - | lcl_NC_006958_1_prot_WP_011015170_1_2374 | -
FACOAL161: Fatty acid  CoA ligase  hexadecenoate | ATP + Hexadecenoate (n-C16:1) + CoA -> Hexadecenoyl-CoA (n-C16:1CoA) + AMP + Diphosphate | cytosol | - | lcl_NC_006958_1_prot_WP_003855494_1_390 or lcl_NC_006958_1_prot_WP_011013532_1_281 | -
PPCOAC: Propionyl-CoA carboxylase | Propanoyl-CoA + ATP + Bicarbonate -> H+ + ADP + (S)-Methylmalonyl-CoA + Phosphate | cytosol | 6.4.1.3 | lcl_NC_006958_1_prot_WP_011013826_1_677 | -

Genes: lcl_NC_006958_1_prot_WP_003855494_1_390, lcl_NC_006958_1_prot_WP_011013532_1_281, lcl_NC_006958_1_prot_WP_003859440_1_2180, lcl_NC_006958_1_prot_WP_011015170_1_2374, lcl_NC_006958_1_prot_WP_011013826_1_677